Receptor: S1PR2
Organism: Homo sapiens
Protein name: Sphingosine 1-phosphate receptor 2

Ligands in cell-cell communication lists:
RTN4 (Reticulon-4): listed by ConnectomeDB2025, LIANA consensus, NicheNet v2, connectomeDB2020; plasma membrane ligand; inferred from the human pair; PMID 24453941
TAFA5 (Chemokine-like protein TAFA-5): listed by CellPhoneDB v5, ConnectomeDB2025, OmniPath ligrecextra; Signaling by TAFA; ligand-receptor; PMID 29453251
Sphingosine 1-phosphate: listed by MEBOCOST, MetaLinksDB; metabolite receptor; metabolite activation; PMID 26518876, 25363242, 26669941
ACER1 (Alkaline ceramidase 1): listed by Pavlicev 2017
ACER2 (Alkaline ceramidase 2): listed by Pavlicev 2017
ACER3 (Alkaline ceramidase 3): listed by Pavlicev 2017
AGT (Angiotensinogen): listed by NicheNet v1; predicted
APLN (Apelin): listed by NicheNet v1; predicted
ASAH1 (Acid ceramidase): listed by Pavlicev 2017
ASAH2 (Neutral ceramidase): listed by Pavlicev 2017
ASAH2B (Putative inactive neutral ceramidase B): listed by Pavlicev 2017
C5 (Complement C5): listed by NicheNet v1; predicted
CCL19 (C-C motif chemokine 19): listed by NicheNet v1; predicted
CCL20 (C-C motif chemokine 20): listed by NicheNet v1; predicted
CCL21 (C-C motif chemokine 21): listed by NicheNet v1; predicted
CCL25 (C-C motif chemokine 25): listed by NicheNet v1; predicted
CCL27 (C-C motif chemokine 27): listed by NicheNet v1; predicted
CCL28 (C-C motif chemokine 28): listed by NicheNet v1; predicted
CCL5 (C-C motif chemokine 5): listed by NicheNet v1; predicted
CORT (Cortistatin): listed by NicheNet v1; predicted
CXCL10 (C-X-C motif chemokine 10): listed by NicheNet v1; predicted
CXCL11 (C-X-C motif chemokine 11): listed by NicheNet v1; predicted
CXCL12 (Stromal cell-derived factor 1): listed by NicheNet v1; predicted
CXCL13 (C-X-C motif chemokine 13): listed by NicheNet v1; predicted
CXCL16 (C-X-C motif chemokine 16): listed by NicheNet v1; predicted
CXCL2 (C-X-C motif chemokine 2): listed by NicheNet v1; predicted
CXCL3 (C-X-C motif chemokine 3): listed by NicheNet v1; predicted
CXCL5 (C-X-C motif chemokine 5): listed by NicheNet v1; predicted
CXCL6 (C-X-C motif chemokine 6): listed by NicheNet v1; predicted
CXCL9 (C-X-C motif chemokine 9): listed by NicheNet v1; predicted
ENPP2 (Autotaxin): listed by Pavlicev 2017
GAL (Galanin peptides): listed by NicheNet v1; predicted
INSL5 (Insulin-like peptide INSL5): listed by NicheNet v1; predicted
NPY (Pro-neuropeptide Y): listed by NicheNet v1; predicted
PDYN (Proenkephalin-B): listed by NicheNet v1; predicted
PENK (Proenkephalin-A): listed by NicheNet v1; predicted
PF4 (Platelet factor 4): listed by NicheNet v1; predicted
PMCH (Pro-MCH): listed by NicheNet v1; predicted
PNOC (Prepronociceptin): listed by NicheNet v1; predicted
POMC (Pro-opiomelanocortin): listed by NicheNet v1; predicted
PPBP (Platelet basic protein): listed by NicheNet v1; predicted
PPY (Pancreatic polypeptide prohormone): listed by NicheNet v1; predicted
PYY (Peptide YY): listed by NicheNet v1; predicted
RLN3 (Relaxin-3): listed by NicheNet v1; predicted
SAA1 (Serum amyloid A-1 protein): listed by NicheNet v1; predicted
SST (Somatostatin): listed by NicheNet v1; predicted